3,4-dihydroxyphenylacetaldehyde
Bos taurus, Comparative Toxicogenomics Database, MeSH C007430

Interactions in context:
- 3,4-dihydroxyphenylacetaldehyde binds to and affects the metabolism of ALB protein (PMID 19537779)
- Citraconic Anhydrides inhibits the reaction [3,4-dihydroxyphenylacetaldehyde binds to and affects the metabolism of ALB protein] (PMID 19537779)

Effects on cell and tissue processes:
- 3,4-dihydroxyphenylacetaldehyde results in increased protein modification process, in Serum (PMID 34314733)
- [3,4-dihydroxyphenylacetaldehyde results in increased protein modification process] which binds to ALB protein, in Serum (PMID 34314733)
- Cysteine inhibits the reaction [[3,4-dihydroxyphenylacetaldehyde results in increased protein modification process] which binds to ALB protein], in Serum (PMID 34314733)
